Kinetic measurements of one enzymatic reaction
Escherichia coli: aminoacyl-tRNA hydrolase (EC 3.1.1.29).
  - forward direction; rate law Michaelis-Menten; recombinant; pH 7.5, 22 °C; kcat 9.3 s^-1, kcat/Km(N-Substituted aminoacyl-tRNA) 1.7e+06 M^-1 s^-1, Km(N-Substituted aminoacyl-tRNA) 5.5e-06 M, concentration(unknown compound) 1e-08 M
Also curated for: Escherichia coli EC 3.1.1.29 aminoacyl-tRNA hydrolase (PMID 15078105).

Reaction: H2O + N-Substituted aminoacyl-tRNA <-> tRNA + N-Substituted amino acid (SABIO-RK)
KEGG Reaction: R04238
MetaNetX Reaction: MNXR148615